3 reactions in ModelSEED biochemistry, ordered through shared intermediates.

1. dihydrogeranylgeranyl-diphosphate:NADP+ oxidoreductase (rxn14142): NADPH + H+ + Geranylgeranyl diphosphate => NADP + Dihydrogeranylgeranyl diphosphate. EC 1.3.1.-; dG'0 -14.7 +/- 0.5 kcal/mol (eQuilibrator)
2. tetrahydrogeranylgeranyl-diphosphate:NADP+ oxidoreductase (rxn14094): NADPH + H+ + Dihydrogeranylgeranyl diphosphate => NADP + Tetrahydrogeranylgeranyl diphosphate. EC 1.3.1.-; dG'0 -14.7 +/- 0.5 kcal/mol (eQuilibrator)
3. phytyl-diphosphate:NADP+ oxidoreductase (rxn14261): NADPH + H+ + Tetrahydrogeranylgeranyl diphosphate => NADP + Phytyl diphosphate. EC 1.3.1.-; dG'0 -14.7 +/- 0.5 kcal/mol (eQuilibrator)

Name of this MetaCyc pathway: phytyl diphosphate biosynthesis
Classes: Phylloquinol Biosynthesis; Quinol and Quinone Biosynthesis; Diterpenoid Biosynthesis; Cofactor, Prosthetic Group, Electron Carrier, and Vitamin Biosynthesis; Terpenoid Biosynthesis; Secondary Metabolite Biosynthesis
Contained in: superpathway of phylloquinol biosynthesis